# Ganglioside GD1a alpha

SwissLipids class SLM:000501077.
Synonyms: alpha-N-acetylneuraminosyl-(2->3)-beta-D-galactosyl-(1->3)-[alpha-N-acetylneuraminosyl-(2->6)]-N-acetyl-beta-D-galactosaminyl-(1->4)-beta-D-galactosyl-(1->4)-beta-D-glucosyl-(1<->1')-ceramide
Parent class: Ganglioside
Formula: C52H82N4O39R2
SMILES: O[C@H]1[C@H]([C@H](O[C@H]([C@@H]1O)O[C@@H]2[C@H](O[C@@H](OC[C@@H]([C@H](O)*)NC(*)=O)[C@@H]([C@H]2O)O)CO)CO)O[C@H]3[C@@H]([C@H]([C@@H](O)[C@H](O3)CO[C@]4(O[C@]([C@@H]([C@H](C4)O)NC(C)=O)([C@@H]([C@H](O)CO)O)[H])C([O-])=O)O[C@H]5[C@@H]([C@@H](O[C@]6(O[C@]([C@@H]([C@H](C6)O)NC(C)=O)([C@@H]([C@H](O)CO)O)[H])C([O-])=O)[C@H]([C@H](O5)CO)O)O)NC(C)=O
ChEBI: CHEBI:90246
Subclasses: Ganglioside GD1a alpha (d18:1(4E)); Ganglioside GD1a alpha(d18:0); Ganglioside GD1a alpha(t18:0); Ganglioside GD1a alpha(d20:0); Ganglioside GD1a alpha(d20:1(4E))
PMIDs: 10601645, 8631773